# CadR-PbrR regulon

Organism: Thauera sp. MZ1T
Source: RegPrecise 3
Regulator type: Transcription factor
Regulation mode: activator
Size: 2 genes in 2 operons
Method: comparative genomics reconstruction; positions are relative to the first gene's start codon

Regulated operons:
Operon cadA
  Site: ACTCTGTAGTGACTACGGATT at -57 (score 5.4)
  cadA (Tmz1t_2390): Lead, cadmium, zinc and mercury transporting ATPase (EC 3.6.3.3)
Operon cadA
  Site: ACTCTGTAGTGACTACGGATT at -57 (score 5.4)
  cadA (Tmz1t_2103): Lead, cadmium, zinc and mercury transporting ATPase (EC 3.6.3.3)

Biological process: Lead resistance; Cadmium resistance
Effector: Lead ion, (Pb2+); Cadmium, ion (Cd2+)
Regulator family: MerR
Regulator locus tag: Tmz1t_2391, Tmz1t_2104
Regulog: CadR-PbrR - Various betaproteobacteria
